# CCND1-CDK4 complex

Organism: Homo sapiens
Source: CORUM
Cell line: SaOS-2 cells; U2-OS cells
Purification: coimmunoprecipitation; far western blotting; fluorescence microscopy
Reference: PMID 9447971

Endogenous D-type cyclins, acting with cdk4/6, are able to phosphorylate pRb only partially, a process that is likely to be completed by cyclin E-cdk2 complexes.

Subunits (2):
- CCND1 (cyclin D1): G1/S-specific cyclin-D1
- CDK4 (cyclin dependent kinase 4): Cyclin-dependent kinase 4

Functions: mitotic cell cycle; nucleus; protein phosphorylation; cyclin D1-CDK4 complex
